CT transport in Acinetobacter baumannii ATCC 19606 = CIP 70.34 = JCM 6841
Subsystem of Curated model of A. baumannii ATCC 19606 (BioModels MODEL2406250008), a genome-scale metabolic model of Acinetobacter baumannii ATCC 19606 = CIP 70.34 = JCM 6841. It holds 1 reaction and 1 gene.

reaction | equation | compartment | EC | gene rule | PMID
R885: Cytosine:proton symporter | External DNA cytosine [extracellular] + External H+ [extracellular] -> DNA cytosine [cytoplasm] + H+ [cytoplasm] | several | - | PROKKA_00205 | -